Organism: Homo sapiens
Source: HGNC, functional category of intercellular communication
Parent category: ecm

Members (5):
DMP1, DSPP, IBSP, MEPE, SPP1

Category: sibling